Coenzyme A biosynthesis in Staphylococcus aureus (strain JH9)

Class: Cofactor biosynthesis

Sub-pathway: CoA from (R)-pantothenate
Step 4 of 5: Phosphopantetheine adenylyltransferase, gene coaD (SaurJH9_1184), UniProt A5IS11, EC 2.7.7.3
  (R)-4'-phosphopantetheine + ATP + H(+) = 3'-dephospho-CoA + diphosphate [RHEA:19801]
  Cofactors: Mg(2+)
  Location: Cytoplasm
  Evidence for the pathway: by sequence model
